Somatostatin receptor type 2
Homo sapiens, CORUM

In the present study, hSSTR2 was found to be a self-associated dimer at the cell surface in stably transfected cells as observed with pbFRET microscopy. The study provides evidence for agonist-dependent dissociation of self-associated hSSTR2 stably expressed in CHO-K1 and HEK-293 cells. Furthermore, the dissociation of the hSSTR2 dimer occurred in a concentration-dependent manner. Moreover, blocking receptor dissociation using a cross-linker agent perturbed receptor trafficking (PMID: 15231824).

Synonyms: SSTR2 homodimer
Functions: G protein-coupled receptor signaling pathway; regulation of signal transduction by receptor internalization; somatostatin signaling pathway
Disease: Somatostatin receptors (SSTRs) are canonical G protein-coupled proteins (GPCRs) that play a role in metabolism, growth, and pathological conditions such as hormone disorders, neurological diseases, and cancers (PMID: 39116368).
Drugs: Somatostatin analogs, such as octreotide (OCT), lanreotide, and pasireotide, which function as somatostatin receptor ligands (SRLs), are the main drugs used for the treatment of acromegaly. These ligands are also used as important molecules for radiation therapy and imaging of neuroendocrine tumors (NETs) (PMID: 39116368).
Cell line: CHO-K1 cells
Purification: fluorescent resonance energy transfer
Reference: PMID 15231824

Subunits (1):
- SSTR2 (somatostatin receptor 2): Somatostatin receptor type 2; 2 copies
